iDPM21RW: Model of Dolosigranulum pigrum 83VPs KB5 (BioModels MODEL2012220003): Glutathione metabolism - Dolosigranulum pigrum
Organism: Dolosigranulum pigrum
8 reactions and 6 genes.

- Cys-Gly + H2O → L-Cysteine + Glycine in the cytosol. Alanyl aminopeptidase (cys-gly) (EC 3.4.11.23, 3.4.13.18, 3.4.13.-, 3.4.11.1, 3.4.11.2), encoded by WP_143333611.1.
- ATP + L-Cysteine + L-Glutamate → ADP + Gamma-L-Glutamyl-L-cysteine + H+ + Phosphate in the cytosol. Gamma-glutamylcysteine synthetase (EC 6.3.2.2), encoded by WP_112767615.1.
- ATP + Gamma-L-Glutamyl-L-cysteine + Glycine → ADP + Reduced glutathione + H+ + Phosphate in the cytosol. Glutathione synthetase (EC 6.3.2.3), no gene assigned.
- Oxidized glutathione + H+ + NADPH ⇌ 2 Reduced glutathione + NADP+ in the cytosol. Glutathione oxidoreductase (EC 1.8.1.7), encoded by WP_111973920.1 or WP_143333137.1.
- 2 Reduced glutathione + Hydrogen peroxide → Oxidized glutathione + 2 H2O in the cytosol. Glutathione peridoxase (EC 1.11.1.9), encoded by WP_112787496.1.
- 6-Phospho-D-gluconate + NADP+ → CO2 + NADPH + D-Ribulose 5-phosphate in the cytosol. Phosphogluconate dehydrogenase (EC 1.1.1.351, 1.1.1.44), encoded by WP_143333478.1.
- Reduced glutathione + H2O → Cys-Gly + L-Glutamate in the periplasm. Glutathione hydralase (periplasmic) (EC 3.4.19.-, 3.4.19.13), no gene assigned.
- S-Adenosylmethioninamine + Putrescine → 5-Methylthioadenosine + H+ + Spermidine in the cytosol. Spermidine synthase (EC 2.5.1.16), no gene assigned.

Genes: WP_143333611.1, WP_112767615.1, WP_143333478.1, WP_111973920.1, WP_143333137.1, WP_112787496.1